Regulon: Bll4368 regulon
Species: Bradyrhizobium japonicum USDA 110
Database: RegPrecise 3
Biological process: Glycolate utilization; Lactate utilization
Regulator family: GntR/Others
Regulator locus tag: bll4368, blr6040
Regulog: Bll4368 - Rhizobiales
Regulator type: Transcription factor
Size: 14 genes in 5 operons
Method: comparative genomics reconstruction; positions are relative to the first gene's start codon

Regulated operons:
Operon dld2-AZC_4683
  Site: ATTTTGAATTCATAAT at -86 (score 5.2)
  dld2 (blr6041): D-lactate dehydrogenase, alternative
  AZC_4683 (blr6042): Uncharacterized protein, possibly involved in utilization of glycolate and propanediol
Operon Bll4368
  Site: ATTTTGCATTCATTTT at -82 (score 5)
  Bll4368 (blr6040): Transcriptional regulator associated with tricarboxylic transport, GntR family
Operon sgaA-bll6038-bll6037-bll6036
  Site: AAAATGAATGCAAAAT at -7 (score 5)
  sgaA (bll6039): Serine--glyoxylate aminotransferase (EC 2.6.1.45)
  bll6038: major facilitator superfamily transport protein
  bll6037: Serine--glyoxylate aminotransferase (EC 2.6.1.45)
  bll6036: Enoyl-CoA hydratase (EC 4.2.1.17)
Operon blr4369-blr4370-tctC-tctB-tctA-blr4374
  Sites: AATTTGAATGCAAAAA at -104 (score 5.1); ATTCTGCATTCAAAAA at -42 (score 4.8)
  blr4369: Enoyl-CoA hydratase (EC 4.2.1.17)
  blr4370: L-carnitine dehydratase/bile acid-inducible protein F
  tctC (blr4371): Tricarboxylate transport protein TctC, periplasmic binding subunit
  tctB (blr4372): Tricarboxylate transport protein TctB, small permease component
  tctA (blr4373): Tricarboxylate transport membrane protein TctA, large permease component
  blr4374: 4-hydroxythreonine-4-phosphate dehydrogenase (EC 1.1.1.262)
Operon Bll4368
  Sites: TTTTTGAATGCAGAAT at -7 (score 4.8); TTTTTGCATTCAAATT at 55 (score 5.1)
  Bll4368 (bll4368): Transcriptional regulator associated with tricarboxylic transport, GntR family
